Methylglyoxal degradation in Francisella tularensis subsp. holarctica (strain LVS)

Class: Secondary metabolite metabolism

Sub-pathway: (R)-lactate from methylglyoxal
Step 2 of 2: Hydroxyacylglutathione hydrolase, gene gloB (FTL_0657), UniProt Q2A4E2, EC 3.1.2.6
  an S-(2-hydroxyacyl)glutathione + H2O = a 2-hydroxy carboxylate + glutathione + H(+) [RHEA:21864]
  Cofactors: Zn(2+)
  Evidence for the pathway: by sequence model
